RHEA:50324: 1-(9Z-octadecenoyl)-sn-glycero-3-phosphocholine + reduced [NADPH--hemoprotein reductase] + O2 = 1-[(9S,10R)-epoxy-octadecanoyl]-sn-glycero-3-phosphocholine + oxidized [NADPH--hemoprotein reductase] + H2O + H(+)

Left side:
- 1-(9Z-octadecenoyl)-sn-glycero-3-phosphocholine [1-O-oleoyl-sn-glycero-3-phosphocholine]: CHEBI:28610; formula C26H52NO7P, charge 0; SMILES CCCCCCCC/C=C\CCCCCCCC(=O)OC[C@@H](O)COP(=O)([O-])OCC[N+](C)(C)C
- reduced [NADPH--hemoprotein reductase]: GENERIC:11964; reactive part FMNH2 (CHEBI:57618)
- O2 [dioxygen]: CHEBI:15379; formula O2, charge 0; SMILES O=O
Right side:
- 1-[(9S,10R)-epoxy-octadecanoyl]-sn-glycero-3-phosphocholine [1-O-[(9S,10R)-epoxystearoyl]-sn-glycero-3-phosphocholine]: CHEBI:132278; formula C26H52NO8P, charge 0; SMILES CCCCCCCC[C@H]1O[C@H]1CCCCCCCC(=O)OC[C@@H](O)COP(=O)([O-])OCC[N+](C)(C)C
- oxidized [NADPH--hemoprotein reductase]: GENERIC:11965; reactive part FMN (CHEBI:58210)
- H2O [water]: CHEBI:15377; formula H2O, charge 0; SMILES O
- H(+) [hydron]: CHEBI:15378; formula H, charge 1; SMILES [H+]
Reaction SMILES (left to right): CCCCCCCC/C=C\CCCCCCCC(=O)OC[C@@H](O)COP(=O)([O-])OCC[N+](C)(C)C.CC1=C(C)C=C2C(=C1)NC1=C(NC(=O)NC1=O)N2C[C@H](O)[C@H](O)[C@H](O)COP(=O)([O-])[O-].O=O>>CCCCCCCC[C@H]1O[C@H]1CCCCCCCC(=O)OC[C@@H](O)COP(=O)([O-])OCC[N+](C)(C)C.CC1=C(C)C=C2C(=C1)/N=C1/C(=O)[N-]C(=O)N=C1N2C[C@H](O)[C@H](O)[C@H](O)COP(=O)([O-])[O-].[H]O[H].[H+]
Status: approved, chemically balanced.

Enzymes curated in Swiss-Prot (2 proteins, 2 organisms):
- Homo sapiens (Human): CYP2W1, Cytochrome P450 2W1 (Q8TAV3; physiological direction left-to-right; experimental; PMID:22591743)
- Mus musculus (Mouse): Cyp2w1, Cytochrome P450 2W1 (E9Q816; physiological direction left-to-right; by similarity)

Literature: PMID:22591743
